Causal activity model. Organism: Mus musculus.

1. activity of Scn11a [mutant phenotype: PMID 27224030]
   occurs in: sensory neuron [PMID 27224030]
   part of: action potential initiation [PMID 27224030]
2. activity of Scn11a [mutant phenotype: PMID 27224030]
   part of: response to pain [PMID 27224030]
3. activity of Scn11a [mutant phenotype: PMID 27224030]
   part of: response to cold [PMID 27224030]
4. activity of Scn11a [mutant phenotype: PMID 27224030]
   part of: response to heat [PMID 27224030]
5. activity of Scn11a [mutant phenotype: PMID 27224030]
   part of: thermosensory behavior [PMID 27224030]

Gene products: Scn11a

Model: Scn11a mouse PMID:27224030